MNXR104835: L-alanine/L-threonine Na-dependent exchange (Thr-L in)

Reaction: L-alanine [side 1] + L-threonine [side 2] + Na(+) [side 2] = L-alanine [side 2] + L-threonine [side 1] + Na(+) [side 1]
Mass and charge balanced. Transport between compartments.
Compounds:
- L-alanine (MNXM1105732; chebi:57972), C3H7NO2, charge 0, SMILES C[C@H]([NH3+])C(=O)[O-]
- L-threonine (MNXM142; chebi:57926), C4H9NO3, charge 0, SMILES C[C@@H](O)[C@H]([NH3+])C(=O)[O-]
- Na(+) (MNXM27; chebi:29101), Na, charge 1, SMILES [Na+]

The same reaction in each source database:
- BiGG THRALANaEx (L-alanine/L-threonine Na-dependent exchange (Thr-L in)): Sodium [cytosol] + L-Threonine [cytosol] + L-Alanine [extracellular] = L-Alanine [cytosol] + Sodium [extracellular] + L-Threonine [extracellular]
- VMH THRALANaEx: Sodium [extracellular] + L-alanine [cytosol] + L-threonine [extracellular] => Sodium [cytosol] + L-alanine [extracellular] + L-threonine [cytosol]
